STIL: a multi-function protein required for dopaminergic neural proliferation, protection, and regeneration
STIL: a multi-function protein required for dopaminergic neural proliferation, protection, and regeneration. Lei Li, et al. Cell Death Discov. 2019;5:90. PMC6484007, F1

a Normally, STIL binds SUFU, releases SUFU’s suppression on GLI1, then GLI1 can be translocated to the nucleus for gene transcription. b When STIL is mutated, Shh down-stream signaling transduction cannot be completed because the SUFU-GLI1 heterodimers cannot enter the nucleus for gene transcription. (Modified from reference)

Possible Homo sapiens genes, matched automatically to the figure's text: SHH, GLI1, SMO, SUFU, STIL
